Regulator: MET-enkephalin
Type: small molecule
Organism: Homo sapiens
Identifier: CHEBI:6618

Targets:
1. MET-enkephalin (small molecule) up-regulates the activity of OPRD1 by chemical activation. PMID 31160049
2. MET-enkephalin (small molecule) up-regulates the activity of OPRM1 by chemical activation. PMID 31160049